palmitoleic acid
Rattus norvegicus, Comparative Toxicogenomics Database, MeSH C008757

Effects on cell and tissue processes:
- [bisphenol A affects fatty acid metabolic process] which results in increased abundance of palmitoleic acid, in Testis (PMID 36835180)
- [Cisplatin affects fatty acid metabolic process] which results in decreased abundance of palmitoleic acid, in Serum (PMID 39182635)
- [paclobutrazol affects linoleic acid metabolic process] which results in decreased abundance of palmitoleic acid, in Serum (PMID 35298131)
- [ammonium 2,3,3,3-tetrafluoro-2-(heptafluoropropoxy)-propanoate affects lipid metabolic process] which results in increased abundance of palmitoleic acid, in Liver (PMID 38583503)
- [daidzein affects lipid metabolic process] which results in decreased abundance of palmitoleic acid, in Plasma (PMID 39954026)
- [Streptozocin affects monounsaturated fatty acid biosynthetic process] which results in decreased abundance of palmitoleic acid, in Intestines (PMID 31009641)
- Zinc inhibits the reaction [[Streptozocin affects monounsaturated fatty acid biosynthetic process] which results in decreased abundance of palmitoleic acid], in Intestines (PMID 31009641)
- [Vitamin E affects regulation of metabolic process] which results in increased abundance of palmitoleic acid, in Serum (PMID 28923436)
